MNXR206168: reaction in the MetaNetX namespace

Reaction: (11Z)-octadecenoylcarnitine (MNXM727467) [side 1] = (11Z)-octadecenoylcarnitine (MNXM727467) [side 2]
Mass and charge balanced. Transport between compartments.

The same reaction in each source database:
- VMH OCTDECCACT: octadecenoyl carnitine (hypothetical, position of double bond unknown) [cytosol] => octadecenoyl carnitine (hypothetical, position of double bond unknown) [mitochondrion]
